Pemetrexed
Mus musculus, Comparative Toxicogenomics Database, MeSH D000068437

Effects on cell and tissue processes:
- Acetylcysteine affects the reaction [[Valproic Acid co-treated with Cisplatin co-treated with Pemetrexed] results in decreased cell population proliferation] (PMID 19351772)
- [Valproic Acid co-treated with Cisplatin co-treated with Pemetrexed] results in decreased cell population proliferation (PMID 19351772)
